A mathematical model

Compartments: compartment (size 1) NCIT:C16551

Species
- S: initial 8.3e+08; NCIT:C14187
- C: initial 0; NCIT:C14283; NCIT:C14141
- V_C: initial 3.32e+07; NCIT:C14368

Reactions
1. Susceptible_Logistic_Growth: (nothing) => S
   rate = compartment * Function_for_Susceptible_Logistic_Growth(r, S, N, K)
   NCIT:C18081
2. Susceptible_Absorption_Virus: S + V_C => C
   rate = compartment * phi_tilde * S * V_C
   GO:0046718
3. Susceptible_Death: S => (nothing)
   rate = compartment * d * S
   GO:0008219
4. Chronic_Infected_Death: C => (nothing)
   rate = compartment * d_tilde * C
   GO:0008219
5. Chronic_Infected_Logistic_Growth: (nothing) => C
   rate = compartment * Function_for_Chronic_Logistic_Growth(r_tilde, C, N, K)
   GO:0044659
6. Virus_Chronic_Release_From_Chronic_Infected: (nothing) => V_C
   modifier: C (raises the rate)
   rate = compartment * Function_for_Virus_Chronic_Release_From_Chronic_Infected(alpha, C)
   GO:0019076
7. Virus_Chronic_Decay: V_C => (nothing)
   rate = compartment * mu * V_C

Rules and equations
- d = 1 / 24
- phi = 0.55 * 10^(-9.5)
- d_tilde = 1 / 20
- N = S + C

Functions
- Function_for_Susceptible_Logistic_Growth(r, S, N, K) = r * S * (1 - N / K)
- Function_for_Chronic_Logistic_Growth(r_tilde, C, N, K) = r_tilde * C * (1 - N / K)
- Function_for_Virus_Chronic_Release_From_Chronic_Infected(alpha, C) = alpha * C

Parameters
r = 0.339; K = 8.947e+08; beta = 20; eta = 1.5; mu = 0.0866; r_tilde = 0.2; phi_tilde = 5e-12; alpha = 0.1

Initial assignments
- V_C = 0.04 * S

This is Gulbudak2019.2 - Heterogeneous viral strategies promote coexistence in virus-microbe systems (Chronic) (BioModels BIOMD0000000846).

Publication: PMID 30389532
Annotated as: GO:0019089

This is a mathematical model describing describing the population dynamics of microbes infected by chronically infecting viruses.